Regulator: CENPJ (centrosome assembly and centriole elongation protein)
Species: Homo sapiens
Database: CollecTRI2
Regulator class: transcription cofactor
Content: signed links from curated resources and from text mining of abstracts (ExTRI2); counts in brackets are statements of an increase or a decrease

Activated targets (8):
- MC4R (melanocortin 4 receptor): ExTRI2; PMID 32803714
- CD44 (CD44 molecule (IN blood group)): ExTRI2; PMID 31511651
- NIN (ninein): ExTRI2; PMID 25827458
- CXCL8 (C-X-C motif chemokine ligand 8): ExTRI2; PMID 31511651
- STAT3 (signal transducer and activator of transcription 3): ExTRI2 (2 up, 0 down); PMID 31511651
- ARG1 (arginase 1): ExTRI2; PMID 37689092
- POMC (proopiomelanocortin): ExTRI2; PMID 32803714
- MRC1 (mannose receptor C-type 1): ExTRI2; PMID 37689092

Repressed targets (15):
- TP53BP1 (tumor protein p53 binding protein 1): ExTRI2; PMID 33410253
- ACSL4 (acyl-CoA synthetase long chain family member 4): ExTRI2; PMID 34331963
- OGG1 (8-oxoguanine DNA glycosylase): ExTRI2; PMID 34331963
- MMP2 (matrix metallopeptidase 2): ExTRI2; PMID 37689092
- IL17A (interleukin 17A): ExTRI2; PMID 25194146
- IL10 (interleukin 10): ExTRI2; PMID 35836905
- NFE2L2 (NFE2 like bZIP transcription factor 2): ExTRI2; PMID 37507096
- SMAD3 (SMAD family member 3): ExTRI2; PMID 37606791
- ACTA2 (actin alpha 2, smooth muscle): ExTRI2; PMID 37689092
- SMAD2 (SMAD family member 2): ExTRI2; PMID 37606791
- TP53 (tumor protein p53): ExTRI2; PMID 24706806
- TGFB1 (transforming growth factor beta 1): ExTRI2 (1 up, 3 down); PMID 37606791, 35842576, 35836905, 18569384
- EGFR (epidermal growth factor receptor): ExTRI2; PMID 34135376
- MMP9 (matrix metallopeptidase 9): ExTRI2; PMID 37689092
- FASN (fatty acid synthase): ExTRI2; PMID 34331963

Targets with no sign in the literature, given a negative sign by the database's default rules (4):
- CEP120 (centrosomal protein 120): ExTRI2; PMID 23857771
- KIF2A (kinesin family member 2A): ExTRI2; PMID 30626697
- STIL (STIL centriolar assembly protein): ExTRI2; PMID 24052813
- USP28 (ubiquitin specific peptidase 28): ExTRI2; PMID 33410253
